DCAF1 (DDB1 and CUL4 associated factor 1)
Homo sapiens, UbiBrowser, known E3 ligase substrates

E3 family: Other

Substrates (8):
- KATNA1 (katanin catalytic subunit A1): PMID 19287380
- LATS1 (large tumor suppressor kinase 1): PMID 25026211
- LATS2 (large tumor suppressor kinase 2): PMID 25026211
- MCM10 (minichromosome maintenance 10 replication initiation factor): CRL4-DDB1-VPRBP ubiquitin ligase mediates the stress triggered proteolysis of Mcm10; PMID 22570418
- PPP2R1A (protein phosphatase 2 scaffold subunit Aalpha): PMID 25720411
- SAMHD1 (SAM and HD domain containing deoxynucleoside triphosphate triphosphohydrolase 1): HIV-2 and simian immunodeficiency virus (SIV) counteract this restriction via a virion-associated virulence accessory factor, Vpx (Vpr in some SIVs), which loads SAMHD1 onto CRL4-DCAF1 E3 ubiquitin ligase for polyubiquitination, programming it for proteasome-dependent degradation; PMID 23677995
- TERT (telomerase reverse transcriptase): PMID 22199232
- UNG (uracil DNA glycosylase): HIV-1 Vpr loads uracil DNA glycosylase-2 onto DCAF1, a substrate recognition subunit of a cullin 4A-ring E3 ubiquitin ligase for proteasome-dependent degradation; PMID 20870715
